Organism: Bos taurus
Type: enzyme
General function: Replication, recombination and repair
Specific function: Binds to activated (phosphorylated) protein-Tyr kinases, through its SH2 domain, and acts as an adapter, mediating the association of the p110 catalytic unit to the plasma membrane. Necessary for the insulin-stimulated increase in glucose uptake and glycogen synthesis in insulin-sensitive tissues. Plays an important role in signaling in response to FGFR1, FGFR2, FGFR3, FGFR4, KITLG/SCF, KIT, PDGFRA and PDGFRB. Likewise, plays a role in ITGB2 signaling. Modulates the cellular response to ER stress by promoting nuclear translocation of XBP1 in a ER stress- and/or insulin-dependent manner during metabolic overloading in the liver and hence plays a role in glucose tolerance improvement (By similarity).

Pathways:
Fc Epsilon Receptor I Signaling in Mast Cells (SMP0108186); Phosphatidylinositol Phosphate Metabolism (SMP0087258); T Cell Receptor Signaling Pathway (SMP0120935)

Associated metabolites:
D-Glucose; L-Tyrosine; Glycogen

Protein: Phosphatidylinositol 3-kinase regulatory subunit alpha (gene PIK3R1, UniProt P23727, BMDBP00915)